peptidoglycan biosynthesis III (mycobacteria)

Organisms with evidence: Mycobacterium tuberculosis H37Rv, Mycobacterium leprae, Escherichia coli str. K-12 substr. MG1655, Staphylococcus aureus, Staphylococcus haemolyticus
Source: MetaCyc
The source copy stores no step order; order and directions below are inferred from shared metabolites.

Identifier: PWY-6385
Pathway class: Peptidoglycan Biosynthesis
Sub-pathways: UDP-N-acetylmuramoyl-pentapeptide biosynthesis I (meso-diaminopimelate containing)
Linked pathways: L-alanine -> L-alanine biosynthesis I; L-glutamate -> ammonia assimilation cycle III; D-alanine -> L-alanine biosynthesis I; UDP-N-acetyl-α-D-glucosamine -> UDP-N-acetyl-D-glucosamine biosynthesis I; an L-lysine or meso-2,6-diaminoheptanedioate -> L-lysine biosynthesis I
Expected taxonomic range: Mycobacteriaceae
Key reactions: phospho-N-acetylmuramoyl-pentapeptide-transferase; glutamate racemase; UDP-N-acetylmuramoyl-L-alanyl-D-glutamate-2,6-diaminopimelate ligase

Reactions in order:
1. decaprenyl-diphospho-N-acetylmuramoyl-pentapeptide + UDP-N-acetyl-α-D-glucosamine => H+ + decaprenyl-pyrophosphoryl-(N-acetylglucosamine)-N-acetylmuramyl-(pentapeptide) + UDP (EC 2.4.1.227; RXN-11029)
   enzyme: UDP-N-acetylglucosamine--N-acetylmuramyl-(pentapeptide) pyrophosphoryl-decaprenol N-acetylglucosamine transferase [Mycobacterium tuberculosis], encoded by murG (Rv2153c)
   follows step 14
2. decaprenyl-pyrophosphoryl-(N-acetylglucosamine)-N-acetylmuramyl-(pentapeptide) + H+ [out] => decaprenyl-pyrophosphoryl-(N-acetylglucosamine)-N-acetylmuramyl-(pentapeptide) [out] + H+ (RXN-22973)
   no enzyme is linked to this step in the database
3. decaprenyl-pyrophosphoryl-(N-acetylglucosamine)-N-acetylmuramyl-(pentapeptide) + a nascent peptidoglycan (mycobacteria) => mono-trans,octa-cis-decaprenyl diphosphate + a nascent peptidoglycan (mycobacteria) (EC 2.4.1.129; 2.4.1.129-RXN)
   enzyme: peptidoglycan glycosyltransferase [Mycobacterium leprae], encoded by pon1 (P72351)
   follows step 1
4. a nascent peptidoglycan (mycobacteria) + a peptidoglycan internal segment (mycobacteria) + 3 H2O => a peptidoglycan with L,D cross-links  (mycobacteria) + 4 D-alanine (RXN-11030)
   enzyme: peptidoglycan transglycosylase/L,D transpeptidase [Mycobacterium tuberculosis], encoded by ldt (Rv0116c)
5. a nascent peptidoglycan (mycobacteria) + a peptidoglycan internal segment (mycobacteria) + 3 H2O => a peptidoglycan with D,D cross-links  (mycobacteria) + 4 D-alanine (RXN-11031)
   enzyme: peptidoglycan transglycosylase/D,D transpeptidase [Mycobacterium leprae], encoded by pon1 (P72351)
   follows step 3
6. 2 D-alanine + ATP => H+ + D-alanyl-D-alanine + phosphate + ADP (EC 6.3.2.4; DALADALALIG-RXN)
   enzyme: D-alanine—D-alanine ligase [Escherichia coli], encoded by ddlB (b0092); inhibited by D-cycloserine (competitive), D-cycloserine phosphate, an aminoalkylphosphinate, D-alanyl-D-alanine (noncompetitive); located in cytosol
   enzyme: D-alanine:D-alanine ligase [Staphylococcus aureus], encoded by ddl (SACOL2074); inhibited by D-cycloserine (competitive)
   enzyme: D-alanine--D-alanine ligase [Mycobacterium tuberculosis], encoded by ddl (Rv2981c); activated by K+; inhibited by D-cycloserine (competitive)
   enzyme: D-alanine—D-alanine ligase [Escherichia coli], encoded by ddlA (b0381); inhibited by D-cycloserine (competitive), D-alanyl-D-alanine (noncompetitive), an aminoalkylphosphinate; located in cytosol
   follows step 4
7. UDP-N-acetyl-α-D-glucosamine + phosphoenolpyruvate => UDP-N-acetyl-α-D-glucosamine-enolpyruvate + phosphate (EC 2.5.1.7; UDPNACETYLGLUCOSAMENOLPYRTRANS-RXN)
   enzyme: UDP-N-acetylglucosamine enolpyruvyl transferase [Mycobacterium tuberculosis], encoded by murA (Rv1315)
   enzyme: UDP-N-acetylglucosamine 1-carboxyvinyltransferase [Staphylococcus aureus], encoded by murZ (SA1926), murA (SA1902); inhibited by fosfomycin
   enzyme: UDP-N-acetylglucosamine 1-carboxyvinyltransferase [Escherichia coli], encoded by murA (b3189); inhibited by fosfomycin (irreversible), bromoacetate (irreversible), UDP-N-acetyl-α-D-muramate (competitive), UDP-N-acetyl-α-D-glucosamine 3'-phosphate; located in cytosol
8. H+ + NADPH + UDP-N-acetyl-α-D-glucosamine-enolpyruvate => NADP+ + UDP-N-acetyl-α-D-muramate (EC 1.3.1.98; UDPNACETYLMURAMATEDEHYDROG-RXN)
   enzyme: UDP-N-acetylenolpyruvoylglucosamine reductase [Escherichia coli], encoded by murB (b3972); cofactors: FAD; activated by K+, ammonium; located in cytosol
   enzyme: UDP-N-acetylenolpyruvoylglucosamine reductase [Staphylococcus aureus], encoded by murB (P61431); cofactors: FAD; located in cytosol
   enzyme: UDP-N-acetylenolpyruvylglucosamine reductase [Mycobacterium tuberculosis], encoded by murB (B5AFK3)
9. L-alanine + UDP-N-acetyl-α-D-muramate + ATP => H+ + UDP-N-acetyl-α-D-muramoyl-L-alanine + phosphate + ADP (EC 6.3.2.8; UDP-NACMUR-ALA-LIG-RXN)
   enzyme: UDP-N-acetylmuramoyl--L-alanine ligase [Staphylococcus aureus], encoded by murC (O31211)
   enzyme: UDP-N-acetylmuramate--L-alanine ligase [Mycobacterium tuberculosis], encoded by murC (Rv2152c)
   enzyme: UDP-N-acetylmuramate—L-alanine ligase [Escherichia coli], encoded by murC (b0091); cofactors: Mn2+, Mg2+; inhibited by 3-chloro-L-alanine, β-fluoro-L-alanine, 3-nitrilo-L-alanine; located in cytosol
10. L-glutamate <=> D-glutamate (EC 5.1.1.3; GLUTRACE-RXN)
   enzyme: glutamate racemase [Staphylococcus haemolyticus], encoded by murI (P52974)
   enzyme: glutamate racemase [Mycobacterium tuberculosis], encoded by murI (Rv1338); inhibited by 3-chloro-D-alanine
   enzyme: glutamate racemase [Escherichia coli], encoded by murI (b3967); activated by UDP-N-acetyl-α-D-muramoyl-L-alanine
11. UDP-N-acetyl-α-D-muramoyl-L-alanine + D-glutamate + ATP => UDP-N-acetyl-α-D-muramoyl-L-alanyl-D-glutamate + phosphate + ADP + H+ (EC 6.3.2.9; UDP-NACMURALA-GLU-LIG-RXN)
   enzyme: UDP-N-acetylmuramoylalanine--D-glutamate ligase [Staphylococcus aureus], encoded by murD (P0A091); activated by Mg2+ (allosteric), Co2+ (allosteric), Mn2+ (allosteric); located in cytosol
   enzyme: UDP-N-acetylmuramoyl-L-alanine—D-glutamate ligase [Escherichia coli], encoded by murD (b0088); cofactors: K+, Mg2+; inhibited by UDP-N-acetyl-α-D-muramoyl-L-alanyl-D-glutamate, dihydrouridine-diphosphate-N-acetylmuramoyl-L-alanyl-D-glutamate, phosphate; located in cytosol
   enzyme: UDP-N-acetylmuramoylalanine--D-glutamate ligase [Mycobacterium tuberculosis], encoded by murD (Rv2155c)
   follows step 9
12. UDP-N-acetyl-α-D-muramoyl-L-alanyl-D-glutamate + meso-diaminopimelate + ATP => H+ + UDP-N-acetyl-α-D-muramoyl-L-alanyl-γ-D-glutamyl-meso-2,6-diaminopimelate + phosphate + ADP (EC 6.3.2.13; UDP-NACMURALGLDAPLIG-RXN)
   enzyme: UDP-N-acetylmuramoyl-L-alanyl-D-glutamate--2,6-diaminopimelate ligase [Mycobacterium tuberculosis], encoded by murE (Rv2158c); cofactors: Mg2+
   enzyme: UDP-N-acetylmuramoyl-L-alanyl-D-glutamate—2,6-diaminopimelate ligase [Escherichia coli], encoded by murE (b0085); activated by K+, phosphate; inhibited by UDP-N-acetyl-α-D-muramate, 1-phospho-N-acetylmuramoyl-L-alanyl-D-glutamate, UDP-N-acetyl-α-D-muramoyl-L-alanine, UDP-N-acetyl-α-D-muramoyl-L-alanyl-γ-D-glutamyl-meso-2,6-diaminopimelate, N-acetylmuramate(alpha-methyl)-L-alanyl-D-glutamate, UDP-N-acetyl-α-D-glucosamine, UDP, N-acetylmuramate(beta-methyl)-L-alanyl-D-glutamate; located in cytosol
13. UDP-N-acetyl-α-D-muramoyl-L-alanyl-γ-D-glutamyl-meso-2,6-diaminopimelate + D-alanyl-D-alanine + ATP => H+ + UDP-N-acetyl-α-D-muramoyl-L-alanyl-γ-D-glutamyl-meso-2,6-diaminopimeloyl-D-alanyl-D-alanine + phosphate + ADP (EC 6.3.2.10; UDP-NACMURALGLDAPAALIG-RXN)
   enzyme: D-alanyl-D-alanine-adding enzyme [Escherichia coli], encoded by murF (b0086); inhibited by a UDP-N-acetylmuramoyl-pentapeptide, a DDP-N-acetylmuramoyl-pentapeptide; located in cytosol
   enzyme: UDP-N-acetylmuramoyl-tripeptide--D-alanyl-D-alanine ligase [Mycobacterium tuberculosis], encoded by murF (Rv2157c); cofactors: Mg2+
   follows step 6
14. UDP-N-acetyl-α-D-muramoyl-L-alanyl-γ-D-glutamyl-meso-2,6-diaminopimeloyl-D-alanyl-D-alanine + trans,octacis-decaprenyl phosphate => decaprenyl-diphospho-N-acetylmuramoyl-pentapeptide + UMP (EC 2.7.8.13; RXN-11028)
   enzyme: phospho-N-acetylmuramoyl-pentapeptide-transferase [Mycobacterium tuberculosis], encoded by mraY (Rv2156c)
15. 2 decaprenyl-pyrophosphoryl-(N-acetylglucosamine)-N-acetylmuramyl-(pentapeptide) => H+ + a peptidoglycan dimer (mycobacteria) + mono-trans,octa-cis-decaprenyl diphosphate (EC 2.4.1.-; RXN-11301)
   enzyme: peptidoglycan glycosyltransferase [Mycobacterium leprae], encoded by pon1 (P72351)
   follows step 1, 2

Genes (15): murG, pon1, ldt, ddlB, ddl, ddlA, murA, murZ, murB, murC, murI, murD, murE, murF, mraY
